Drug: Atorvastatin (INN)
KEGG drug D07474
Also called: Lipitor (TN); Sortis (TN)

## Properties
* Formula: C33H35FN2O5
* Exact mass: 558.2530
* Mol weight: 558.64

## Efficacy
* Antihyperlipidemic, HMG-CoA reductase inhibitor

## Targets
* HMGCR

## Pathways of the targets
* Terpenoid backbone biosynthesis (hsa00900)

## Metabolism
* Enzyme: CYP3A4
* Transporter: ABCB1, ABCG2, SLCO1B1, SLCO1B3

## Class
* Hypolipidemic agent
* DG01946  Hypolipidemic agent
* DG01660  HMG-CoA reductase inhibitor
* Metabolizing enzyme substrate
* DG01633  CYP3A/CYP3A4 substrate
* DG02913  CYP3A4 substrate
* Transporter substrate
* DG01665  ABCB1 substrate
* DG01913  ABCG2 substrate
* DG02856  SLCO1B1 substrate
* DG02932  SLCO1B3 substrate

## Classification
* Anatomical Therapeutic Chemical (ATC) classification > C CARDIOVASCULAR SYSTEM > C10 LIPID MODIFYING AGENTS > C10A LIPID MODIFYING AGENTS, PLAIN > C10AA HMG CoA reductase inhibitors > C10AA05 Atorvastatin
* Drug groups > Hypolipidemic agent > DG01946  Hypolipidemic agent > DG01660  HMG-CoA reductase inhibitor > DG00355  Atorvastatin
* Drug groups > Metabolizing enzyme substrate > DG01633  CYP3A/CYP3A4 substrate > DG02913  CYP3A4 substrate > DG00355  Atorvastatin
* Drug groups > Transporter substrate > DG01665  ABCB1 substrate > DG00355  Atorvastatin
* Drug groups > Transporter substrate > DG01913  ABCG2 substrate > DG00355  Atorvastatin
* Drug groups > Transporter substrate > DG02856  SLCO1B1 substrate > DG00355  Atorvastatin
* Drug groups > Transporter substrate > DG02932  SLCO1B3 substrate > DG00355  Atorvastatin
* Drug classes > Cardiovascular agent > DG01946  Hypolipidemic agent
* Target-based classification of drugs > Enzymes > Oxidoreductases (EC1) > Dehydrogenases > HMGCR
* Drug metabolizing enzymes and transporters [br08309.html] > Drug metabolizing enzymes
* Drug metabolizing enzymes and transporters [br08309.html] > Drug transporters

## Comment
* Same as: C06834
* ATC code: C10AA05
* Chemical structure group: DG00355
* Product (DG00355): D02258<JP/US> D11095<US>
* Product (mixture): D10385<JP>

## Cross-references
* CAS: 134523-00-5
* PubChem: 51091801
* ChEBI: 39548
* PDB-CCD: 117[PDBj]
* LigandBox: D07474
* J-GLOBAL: J596.930A
